Peptidyl-diphthamide biosynthesis in Methanococcus maripaludis (strain DSM 14266 / JCM 13030 / NBRC 101832 / S2 / LL)

Class: Protein modification

Member: Diphthine synthase, gene dphB (MMP0588), UniProt Q6LZN6, EC 2.1.1.98
  2-[(3S)-amino-3-carboxypropyl]-L-histidyl-[translation elongation factor 2] + 3 S-adenosyl-L-methionine = diphthine-[translation elongation factor 2] + 3 S-adenosyl-L-homocysteine + 3 H(+) [RHEA:36415]
  Evidence for the pathway: by sequence model
